Ligands:
1. Approved drug: lebrikizumab (antibody, binding; pKd 9.9; human; PMID 40933957)
2. Approved drug: tralokinumab (antibody, binding; pKd 9.8; human; PMID 22094818)
3. abrezekimab (antibody, binding, selective; pKd 10.8; human)
4. dectrekumab (antibody, binding, selective; pKd 9.3; human)
5. lunsekimig (antibody, binding; pKd 11.3; human)
6. zumilokibart (antibody, binding; pKd 10.1; human; PMID 40933957)

Target: IL-13